Pathway figure: This figure shows the VEGF pathway for angiogenesis
Paper: CT Perfusion Can Predict Overexpression of CXCL8 (Interleukin-8) in Head and Neck Squamous Cell Carcinoma. S.Y. Jo, et al. AJNR Am J Neuroradiol. ;34(12):2338-2342. PMC4270129, Fig 1
Text mining of the figure suggests these Homo sapiens genes: CXCL1, CXCL8, CXCR2, APAF1

Caption: This figure shows the VEGF pathway for angiogenesis. Bcl-2 in the beginning of the pathway and is inhibited by a small molecule inhibitor, AT-101. The downstream serum marker CXCL8 is depicted by the red circle. Reprinted with permission from the American Association for Cancer Research: Karl E, Warner K, Zeitlin B, et al. Bcl-2 Acts in a Proangiogenic Signaling Pathway through Nuclear Factor-kB and CXC Chemokines. Cancer Res 2005; 65: 5063-5069.
